MNXR199634: reaction in the MetaNetX namespace

Reaction: 4 nitric oxide = O2 + 2 nitrous oxide
Mass and charge balanced.
Compounds:
- nitric oxide (MNXM1107902; chebi:16480), NO, charge 0, SMILES [N]=O
- O2 (MNXM735438; chebi:15379), O2, charge 0, SMILES O=O
- nitrous oxide (MNXM738430; chebi:17045), N2O, charge 0, SMILES N#[N+][O-]

The same reaction in each source database:
- MetaCyc RXN-22905: 4 nitric oxide => 2 nitrous oxide + dioxygen
